Relations of Homo sapiens CYP2W1 in Comparative Toxicogenomics Database, through Pathway Commons

CYP2W1 controls production of hydroxylamine [PMID 22734839].
CYP2W1 is affected by 2,3,7,8-tetrachlorodibenzodioxine [PMID 16985168]; 4,4'-sulfonyldiphenol [PMID 31601247]; all-trans-retinoic acid [PMID 16985168]; aristolochic acid A [PMID 33212167]; benzo[a]pyrene [PMID 22316170, 26238291, 27901495]; beta-naphthoflavone [PMID 16985168]; bisphenol A [PMID 30903817]; copper(II) sulfate [PMID 19549813]; cyclosporin A [PMID 25562108]; fonofos [PMID 22847954]; hydrogen peroxide [PMID 20044591]; paracetamol [PMID 22230336]; parathion [PMID 22847954]; perfluorooctanoic acid [PMID 26879310]; terbufos [PMID 22847954]; triclosan [PMID 30510588]; urethane [PMID 28818685]; valproic acid [PMID 29154799].